csrnp1a (ZFIN:ZDB-GENE-070912-475)
Organism: Danio rerio
Type: Gene Ontology causal activity model

Annotated activities:
- csrnp1a acts causally upstream of or within primitive hemopoiesis [PMID 23326522]